Valine, leucine and isoleucine degradation

ModelSEED model template for fungi. Each reaction is followed by the functional roles that bring it into a model.

H2O + NAD + L-Leucine <=> NADH + NH3 + H+ + 4MOP (rxn00804; conditional)
  requires: Leucine dehydrogenase (EC 1.4.1.9)
TPP + H+ + 4MOP => CO2 + 3-Methyl-1-hydroxybutyl-TPP (rxn07432; conditional)
  requires: Branched-chain alpha-keto acid dehydrogenase, E1 component, beta subunit (EC 1.2.4.4) AND Branched-chain alpha-keto acid dehydrogenase, E1 component, alpha subunit (EC 1.2.4.4)
Lipoamide + 3-Methyl-1-hydroxybutyl-TPP <=> TPP + H+ + S-(3-Methylbutanoyl)-dihydrolipoamide-E (rxn07433; conditional)
  requires: Branched-chain alpha-keto acid dehydrogenase, E1 component, beta subunit (EC 1.2.4.4) AND Branched-chain alpha-keto acid dehydrogenase, E1 component, alpha subunit (EC 1.2.4.4)
TPP + H+ + 3-Methyl-2-oxobutanoate => CO2 + 2-Methyl-1-hydroxypropyl-TPP (rxn07430; conditional)
  requires: Branched-chain alpha-keto acid dehydrogenase, E1 component, beta subunit (EC 1.2.4.4) AND Branched-chain alpha-keto acid dehydrogenase, E1 component, alpha subunit (EC 1.2.4.4)
Lipoamide + 2-Methyl-1-hydroxypropyl-TPP <=> TPP + S-(2-Methylpropionyl)-dihydrolipoamide (rxn07431; conditional)
  requires: Branched-chain alpha-keto acid dehydrogenase, E1 component, beta subunit (EC 1.2.4.4) AND Branched-chain alpha-keto acid dehydrogenase, E1 component, alpha subunit (EC 1.2.4.4)
TPP + H+ + 3MOP => CO2 + 2-Methyl-1-hydroxybutyl-TPP (rxn07434; conditional)
  requires: Branched-chain alpha-keto acid dehydrogenase, E1 component, beta subunit (EC 1.2.4.4) AND Branched-chain alpha-keto acid dehydrogenase, E1 component, alpha subunit (EC 1.2.4.4)
Lipoamide + 2-Methyl-1-hydroxybutyl-TPP <=> TPP + H+ + S-(2-Methylbutanoyl)-dihydrolipoamide-E (rxn07435; conditional)
  requires: Branched-chain alpha-keto acid dehydrogenase, E1 component, beta subunit (EC 1.2.4.4) AND Branched-chain alpha-keto acid dehydrogenase, E1 component, alpha subunit (EC 1.2.4.4)
2-Oxoglutarate + L-Leucine <=> L-Glutamate + 4MOP (rxn00806; conditional)
  requires: Branched-chain amino acid aminotransferase (EC 2.6.1.42)
2-Oxoglutarate + L-Valine <=> L-Glutamate + 3-Methyl-2-oxobutanoate (rxn00903; conditional)
  requires: Branched-chain amino acid aminotransferase (EC 2.6.1.42)
H2O + NAD + L-Valine <=> NADH + NH3 + H+ + 3-Methyl-2-oxobutanoate (rxn01045; conditional)
  requires: Leucine dehydrogenase (EC 1.4.1.9)
L-Leucine <=> L-beta-Leucine (rxn00807; conditional)
H2O + NAD + L-beta-Leucine <=> NADH + NH3 + H+ + beta-Ketoisocaproate (rxn02783; conditional)
H2O + O2 + L-Isoleucine <=> NH3 + H2O2 + 3MOP (rxn01574; conditional)
2-Oxoglutarate + L-Isoleucine <=> L-Glutamate + 3MOP (rxn01575; conditional)
  requires: Branched-chain amino acid aminotransferase (EC 2.6.1.42)
2-Oxoglutarate + L-3-Amino-isobutyrate <=> L-Glutamate + 3-Oxo-2-methylpropanoate (rxn02926; conditional)
H2O + NAD + 3-Oxo-2-methylpropanoate <=> NADH + 2 H+ + Methylmalonate (rxn02729; conditional)
Dihydrolipoamide + Isobutyryl-CoA <=> CoA + S-(2-Methylpropionyl)-dihydrolipoamide (rxn01925; conditional)
  requires: Dihydrolipoamide acyltransferase component of branched-chain alpha-keto acid dehydrogenase complex (EC 2.3.1.168) OR Lipoamide acyltransferase component of branched-chain alpha-keto acid dehydrogenase complex (EC 2.3.1.-)
3-Hydroxyisovaleryl-CoA <=> H2O + Dimethylacryloyl-CoA (rxn02888; conditional)
FADH2 + Dimethylacryloyl-CoA => FAD + Isovaleryl-CoA (rxn02866; conditional)
  requires: Isovaleryl-CoA dehydrogenase (EC 1.3.99.10)
Dihydrolipoamide + Isovaleryl-CoA <=> CoA + H+ + S-(3-Methylbutanoyl)-dihydrolipoamide-E (rxn06586; conditional)
  requires: Dihydrolipoamide acyltransferase component of branched-chain alpha-keto acid dehydrogenase complex (EC 2.3.1.168)
NAD + 2-methyl-3-hydroxy-butyryl-CoA <=> NADH + H+ + 2-Methylacetoacetyl-CoA (rxn02933; conditional)
  requires: (Enoyl-CoA hydratase [isoleucine degradation] (EC 4.2.1.17) AND 3-hydroxyacyl-CoA dehydrogenase (EC 1.1.1.35)) OR 3-hydroxy-2-methylbutyryl-CoA dehydrogenase (EC 1.1.1.178) OR 3-hydroxyacyl-CoA dehydrogenase (EC 1.1.1.35)
Acetyl-CoA + Propionyl-CoA <=> CoA + 2-Methylacetoacetyl-CoA (rxn00676; conditional)
  requires: 3-ketoacyl-CoA thiolase [isoleucine degradation] (EC 2.3.1.16) OR 3-ketoacyl-CoA thiolase (EC 2.3.1.16)
2-methyl-3-hydroxy-butyryl-CoA <=> H2O + Tiglyl-CoA (rxn02934; conditional)
  requires: Enoyl-CoA hydratase (EC 4.2.1.17) OR Enoyl-CoA hydratase [isoleucine degradation] (EC 4.2.1.17)
H2O + Methacrylyl-CoA <=> (S)-3-Hydroxyisobutyryl-CoA (rxn02949; conditional)
  requires: Enoyl-CoA hydratase [valine degradation] (EC 4.2.1.17) OR Enoyl-CoA hydratase (EC 4.2.1.17)
H2O + (S)-3-Hydroxyisobutyryl-CoA => CoA + H+ + 3-Hydroxyisobutyrate (rxn03433; conditional)
  requires: 3-hydroxyisobutyryl-CoA hydrolase (EC 3.1.2.4)
Dihydrolipoamide + 2-Methylbutyryl-CoA <=> CoA + H+ + S-(2-Methylbutanoyl)-dihydrolipoamide-E (rxn06335; conditional)
  requires: Dihydrolipoamide acyltransferase component of branched-chain alpha-keto acid dehydrogenase complex (EC 2.3.1.168) OR Lipoamide acyltransferase component of branched-chain alpha-keto acid dehydrogenase complex (EC 2.3.1.-)
Succinyl-CoA + Acetoacetate <=> Succinate + Acetoacetyl-CoA (rxn00290; conditional)
  requires: Succinyl-CoA:3-ketoacid-coenzyme A transferase subunit B (EC 2.8.3.5) OR (Butyrate-acetoacetate CoA-transferase subunit B (EC 2.8.3.9) AND Butyrate-acetoacetate CoA-transferase subunit A (EC 2.8.3.9)) OR Succinyl-CoA:3-ketoacid-coenzyme A transferase subunit A (EC 2.8.3.5)
H2O + Acetyl-CoA + Acetoacetyl-CoA => CoA + H+ + HMG-CoA (rxn01454; conditional)
  requires: Hydroxymethylglutaryl-CoA synthase (EC 2.3.3.10)
HMG-CoA <=> Acetyl-CoA + Acetoacetate (rxn00991; conditional)
  requires: Hydroxymethylglutaryl-CoA lyase (EC 4.1.3.4)
HMG-CoA <=> H2O + 3-Methylglutaconyl-CoA (rxn01504; conditional)
  requires: Methylglutaconyl-CoA hydratase (EC 4.2.1.18) OR methylglutaconyl-CoA hydratase (EC 4.2.1.18)
ATP + H2CO3 + Dimethylacryloyl-CoA <=> ADP + Phosphate + H+ + 3-Methylglutaconyl-CoA (rxn02889; conditional)
  requires: Methylcrotonyl-CoA carboxylase biotin-containing subunit (EC 6.4.1.4) OR (Biotin carboxylase of methylcrotonyl-CoA carboxylase (EC 6.3.4.14) AND Methylcrotonyl-CoA carboxylase carboxyl transferase subunit (EC 6.4.1.4))
L-Alanine + 3-Oxo-2-methylpropanoate <=> Pyruvate + L-3-Amino-isobutyrate (rxn02925; conditional)
  requires: Omega-amino acid--pyruvate aminotransferase (EC 2.6.1.18)
H2O2 + H+ + Methylmalonate <=> H2O + O2 + 3-Oxo-2-methylpropanoate (rxn11475; conditional)
  requires: aldehyde oxidase (EC 1.2.3.1)